Possible Homo sapiens genes, matched automatically to the figure's text: TGFB2-OT1, HOXC-AS1, DYNLRB2, MIR3960, HOXC6, GPR119, ASPNAT, LARP1, KLF2, SENCR, IL1A, H19, MDM2, SMILR, CCL5, CX3CL1, HAS2, HULC, TUG1, MIR630, MIAT, EZH2, E2F1, VEGFA, CDH1, SPHK1

Caption: Functional mechanisms of lncRNAs in vascular disease. (A) Induced by LPS and OxLDL, TGFβ2-OT1 regulates atherosclerosis through microRNAs-mediated EC autophagy and inflammation. (B) RNCR3 is induced by OxDLD, and is athero-protective by serving as a miR-185-5p sponge, which in turn represses KLF2. (C) Induced by OxLDL, lincRNA-DYNLRB-2 regulates atherosclerosis by boosting the GPR119/GLP-1R pathway. (D ) lncRNA HOXC-AS1 represses cholesterol accumulation through the stimulation of HOXC6 expression. (E) lncRNA RP5-833A20.1 represses reverse cholesterol transport though the miR-382-5p/NFIA pathway. (F) lincRNA-p21 interacts with MDM2 and plays a protective role in atherosclerosis by enhancing p53 pathway activity in VSMC and macrophages. (G) SENCR promotes EC angiogenesis and represses VSMC migration through undefined mechanisms. (H) Stimulated by IL1α and PDGF, SMILR promotes atherosclerosis by enhancing VSMC proliferation through HAS2. (I) H19 promotes atherosclerosis by regulating p65 and p38 pathways in ECs and VSMCs. (J) lnc-Ang362 is stimulated by angiotensin II to regulate hypertension through the enhancement of miR-221 and miR-222 expression in VSMCs. (K) ANRIL enhances diabetic permeability, likely through the NF-κB/VEGF pathway. (L) MIAT promotes diabetes-induced microvascular dysfunction by serving as a miR-150-5p sponge and upregulating VEGF. (M) H19 promotes tumor angiogenesis by functioning as a microRNA sponge in miR-630/EZH2 and miR-29a/vasohibin2 pathways. (N) HULC promotes tumor angiogenesis and invasion by functioning as a miR-107 sponge and subsequently boosting the E2F1/SPK1 pathway. (O) TUG1 promotes tumor angiogenesis by enhancing VEGF expression through the inhibition of miR-34a-5p and miR-299.
Paper: Angio-LncRs: LncRNAs that regulate angiogenesis and vascular disease. Bo Yu, et al. Theranostics. 2018;8(13):3654-3675. PMC6037039, F4
Pathway figure: Functional mechanisms of lncRNAs in vascular disease
